Reaction: NAD+ + trans-4-Hydroxy-L-proline <-> NADH + H+ + L-1-Pyrroline-3-hydroxy-5-carboxylate (SABIO-RK)